Pathway figure: Identification of potential new treatment response markers and therapeutic targets using a Gaussian process-based method in lapatinib insensitive breast cancer models
Paper: Identification of potential new treatment response markers and therapeutic targets using a Gaussian process-based method in lapatinib insensitive breast cancer models. Tapesh Santra, et al. PLoS One. 2017;12(5):e0177058. PMC5421758, F2
Automatic matches of the figure's words to Homo sapiens gene names (unchecked): CDYL, LYN, KLHDC2, VAMP2, XPOT, MTSS1, XPO7, USP22, ZNF410, PITPNB, PFKL, FOXA1, PKNOX1, RNF10, PRKAR2A, MYO1A, TRIM26, POLM, WNK1, MAP2K1, CD46, NUP153, BTRC, PIGO, VDR, STAT1, U2AF2, WDR37, GABARAP, STUB1, PTN, ZNF710, DST, EEF1D, NOTCH1, NFKBIE, TWF1, MLPH, TBCB, BCL3, OGT, TRIM28, E2F1, ATXN2L, CFLAR, SBF1, SAFB, TMED2, GDPD2, NPPA, NDUFB4, MPL, COPZ2, CLTA, SNRPG, NONO, YWHAZ, BARD1, TRA, HTT, MED16, PRKCSH, HNRNPC, STS, ELAVL1, EFS, DAXX, TNS1, FRS2, PAPOLA, GNAS, AIMP2, PPP2CA, MAPK1, MAEA, OGA, SLTM, EP300, PECR, MMP14, RHO, EGF

Caption: (A) Enriched gene ontology terms are summarized and visualized by REVIGO. Here, each circle represents a gene ontology term and the size of the circle represents the extent of enrichment. (B) Pathway enrichment analysis of the selected genes. Pathways are shown in X-axis and the enrichment scores are shown in Y-axis. (C) Transcriptional module found in the identified genes. (D) Transcriptional activity of VDR. (E) PPI network induced by the identified genes. (F,G) PPIs of VDR and EIF2S2.
